RPP30 (Homo sapiens): relations recorded in Comparative Toxicogenomics Database

RPP30 is affected by FR900359 [PMID 37730182]; Resveratrol [PMID 23557933]; aflatoxin B1 [PMID 27153756]; all-trans-retinoic acid [PMID 33167477]; carbamazepine [PMID 25979313]; deoxynivalenol [PMID 31863870, 35307453]; doxorubicin [PMID 29803840]; ethyl methanesulfonate [PMID 23649840]; formaldehyde [PMID 23649840]; ivermectin [PMID 32959892]; methyl methanesulfonate [PMID 23649840, 26011545]; methylmercury chloride [PMID 28001369]; ochratoxin A [PMID 22124623]; paracetamol [PMID 22230336]; ribonucleotide; valproic acid [PMID 24383497, 25979313].